# Bile acid biosynthesis
KEGG network element N00805, Homo sapiens
Type: Reference

[Definition]
Cholesterol -- (CYP7A1,CYP7B1,CYP39A1) >> HSD3B7 >> CYP8B1 >> AKR1D1 >> AKR1C4 >> CYP27A1 >> SLC27A5 >> AMACR >> ACOX2 >> HSD17B4 >> SCP2 >> ACOT8 -> Cholate

[Steps]
1) Cholesterol is converted or moved to Cholate (Cholic acid) by (CYP7A1,CYP7B1,CYP39A1), then HSD3B7, then CYP8B1, then AKR1D1, then AKR1C4, then CYP27A1, then SLC27A5, then AMACR, then ACOX2, then HSD17B4, then SCP2, then ACOT8.

[Metabolites]
- Cholesterol (C00187)
- Cholic acid (C00695)

[Genes]
- CYP7A1; cytochrome P450 family 7 subfamily A member 1 (GeneID 1581)
- CYP7B1; cytochrome P450 family 7 subfamily B member 1 (GeneID 9420)
- CYP39A1; cytochrome P450 family 39 subfamily A member 1 (GeneID 51302)
- HSD3B7; hydroxy-delta-5-steroid dehydrogenase, 3 beta- and steroid delta-isomerase 7 (GeneID 80270)
- CYP8B1; cytochrome P450 family 8 subfamily B member 1 (GeneID 1582)
- AKR1D1; aldo-keto reductase family 1 member D1 (GeneID 6718)
- AKR1C4; aldo-keto reductase family 1 member C4 (GeneID 1109)
- CYP27A1; cytochrome P450 family 27 subfamily A member 1 (GeneID 1593)
- SLC27A5; solute carrier family 27 member 5 (GeneID 10998)
- AMACR; alpha-methylacyl-CoA racemase (GeneID 23600)
- ACOX2; acyl-CoA oxidase 2 (GeneID 8309)
- HSD17B4; hydroxysteroid 17-beta dehydrogenase 4 (GeneID 3295)
- SCP2; sterol carrier protein 2 (GeneID 6342)
- ACOT8; acyl-CoA thioesterase 8 (GeneID 10005)

[Network maps]
- Bile acid biosynthesis (nt06022)

[Pathways]
- Primary bile acid biosynthesis (hsa00120)
